Pathway figure: Scheme of the de novo synthesis pathway of glutathione
Paper: Papillary Renal Cell Carcinomas Rewire Glutathione Metabolism and Are Deficient in Both Anabolic Glucose Synthesis and Oxidative Phosphorylation. Ayham Al Ahmad, et al. Cancers (Basel). 2019 Sep;11(9):1298. PMC6770591, F7
Candidate Homo sapiens genes, from OCR of the figure and alias matching: CBS, CTH, GSS

Caption: Scheme of the de novo synthesis pathway of glutathione. (A) based on 13C6 glucose and (B) on 13C515N glutamic acid as tracers. Red circles, 13C6; black circles, 12C6. CBS, cystathionine b-synthetase; CTH, cystathionase; GCL, glutamate-cysteine ligase; GSS, glutathione synthetase; GPx, glutathione peroxidase; GR, glutathione reductase; GSSG, oxidized GSH. Of note, GSSG can exist in three versions in parallel, as it is made of two GSH molecules: 13C6, 13C3, and 12C when 13C6 glucose is the tracer and 13C1015N2, 13C515N, and 12C14N when 13C515N glutamic acid is the tracer.
